Candidate Homo sapiens genes, from OCR of the figure and alias matching: CYP2C9, CYP3A4, UGT1A9, UGT1A10, UGT1A1, UGT1A3

Caption: Simplified metabolic pathway of ∆9-tetrahydrocannabinol (THC), or ∆1-tetrahydrocannabinol, under the monoterpenoid naming system, in humans. Both 11-hydroxy- ∆9-tetrahydrocannabinol (11-OH-THC), or 7-hydroxy- ∆1-tetrahydrocannabinol, and 8-hydroxy- ∆9-tetrahydrocannabinol (8-OH-THC), or 6-hydroxy- ∆1-tetrahydrocannabinol, are active metabolites.
Paper: Cannabis Use during Pregnancy: Pharmacokinetics and Effects on Child Development. Kimberly S. Grant, et al. Pharmacol Ther. 2018 Feb;182:133-151. PMC6211194, F2
Pathway figure: Simplified metabolic pathway of ∆9-tetrahydrocannabinol (THC), or ∆1-tetrahydrocannabinol, under the monoterpenoid naming system, in humans
